Reaction: CO2 + (E)-6-(methylsulfanyl)hexanal oxime + 2 [Oxidized NADPH---hemoprotein reductase] + 3 H2O = 2 [Reduced NADPH---hemoprotein reductase] + L-trihomomethionine + 2 O2
Not balanced or not checked.
Compounds:
- CO2 (MNXM13; chebi:16526), CO2, charge 0, SMILES O=C=O
- (E)-6-(methylsulfanyl)hexanal oxime (MNXM3517; chebi:134681), C7H15NOS, charge 0, SMILES CSCCCCC/C=N/O
- [Oxidized NADPH---hemoprotein reductase] (MNXM729103; keggC:C03161)
- H2O (WATER; mnx:WATER), H2O, charge 0, SMILES [H]O[H]
- [Reduced NADPH---hemoprotein reductase] (MNXM728239; keggC:C03024)
- L-trihomomethionine (MNXM730749; chebi:134633), C8H17NO2S, charge 0, SMILES CSCCCCC[C@H]([NH3+])C(=O)[O-]
- O2 (MNXM735438; chebi:15379), O2, charge 0, SMILES O=O

The same reaction in each source database:
- KEGG: Trihomomethionine + 2 [Reduced NADPH---hemoprotein reductase] + 2 Oxygen <=> 6-Methylthiohexanaldoxime + 2 [Oxidized NADPH---hemoprotein reductase] + CO2 + 3 H2O

Names: trihomomethionine,[NADPH---hemoprotein reductase]:oxygen oxidoreductase; homomethionine N-monooxygenase
EC numbers: 1.14.14.42 (homomethionine N-monooxygenase)
Source identifiers: KEGG R08672
MetaNetX MNXR150371
